COX15 (SGD:S000000943)
GO-CAM causal activity model. Organism: Saccharomyces cerevisiae S288C.

Annotated activities:
- COX15 has heme A synthase activity [mutant phenotype: PMID 11248251]
- COX15 acts in heme A biosynthetic process [genetic interaction: PMID 11788607]
Other statements:
- COX15 (located in mitochondrial inner membrane) [direct assay: PMID 9228094]
- COX15 (located in mitochondrion) [high throughput direct assay: PMID 24769239]